Organism: Shewanella woodyi (strain ATCC 51908 / MS32)

Sub-pathway: D-glycero-alpha-D-manno-heptose 7-phosphate and D-glycero-beta-D-manno-heptose 7-phosphate from sedoheptulose 7-phosphate
Step 1 of 1: Phosphoheptose isomerase, gene gmhA (Swoo_0350), UniProt B1KP81, EC 5.3.1.28
  2 D-sedoheptulose 7-phosphate = D-glycero-alpha-D-manno-heptose 7-phosphate + D-glycero-beta-D-manno-heptose 7-phosphate [RHEA:27489]
  Cofactors: Zn(2+)
  Location: Cytoplasm
  Function: Catalyzes the isomerization of sedoheptulose 7-phosphate in D-glycero-D-manno-heptose 7-phosphate.
  Evidence for the pathway: by sequence model

Pathway: D-glycero-D-manno-heptose 7-phosphate biosynthesis (carbohydrate biosynthesis) in Shewanella woodyi (strain ATCC 51908 / MS32).
